HOXC13: pathway-derived functional interactions
Reactome functional interaction network. Organism: Homo sapiens.

- HOXC13 is acted on by [expression control] ATF3, USF1, USF2.